calcineurin B homologous protein 2
KEGG ortholog K17611
Symbol: CHP2

[Functional classification]
  KEGG Orthology (KO) > Brite Hierarchies > Protein families: metabolism > Protein phosphatases and associated proteins
  Protein phosphatases and associated proteins > Protein serine/threonine phosphatases > Phosphoprotein phosphatases (PPPs) > Calcineurin (PPP3/ PP2B) > Regulatory subunits

[Genes in model organisms]
  Homo sapiens (human): CHP2
  Mus musculus (house mouse): Chp2
  Rattus norvegicus (rat): Chp2
  Danio rerio (zebrafish): chp2

[Cross-references]
  COG: COG5126

[References]
  Li GD et al. CHP2 activates the calcineurin/nuclear factor of activated T cells signaling pathway and enhances the oncogenic potential of HEK293 cells. J Biol Chem 283:32660-8 (2008) doi:10.1074/jbc.M806684200
